Tyrosine-protein phosphatase 3 (PTP3, UniProt P40048)

Organism: Saccharomyces cerevisiae S288C
EC: 3.1.3.48

Regulation
Tyrosine-protein phosphatase 3 inhibits (-) Dephosphorylated mitogen-activated protein kinase HOG1
Tyrosine-protein phosphatase 3 activates (+) Dephosphorylated mitogen-activated protein kinase KSS1
Tyrosine-protein phosphatase 3 inhibits (-) Dephosphorylated mitogen-activated protein kinase KSS1
Tyrosine-protein phosphatase 3 inhibits (-) Dephosphorylated mitogen-activated protein kinase SLT2/MPK1
Tyrosine-protein phosphatase 3 inhibits (-) Dephosphorylated mitogen-activated protein kinase FUS3

Function
Major phosphatase responsible for tyrosine dephosphorylation of MAP kinases FUS3 and HOG1 to inactivate their activity; it also has important roles, along with MSG5, in the inactivation of FUS3 following pheromone stimulation.